Curated chemical-gene interactions, Comparative Toxicogenomics Database
Organism: Homo sapiens

The compound results in decreased activity of protein:
- GLRA1 (PMID 32702364)

Interactions in context:
- the compound inhibits the reaction [Glycine results in increased activity of GLRA1 protein] (PMID 32702364)

Effects on cell and tissue processes:
- the compound results in decreased cellular metabolic process, in HEK293 Cells (PMID 32702364)

Compound: sarcophine (MeSH C014804)
